A KEGG ortholog group

## Reactions catalysed
* L-Alanine + 2-Oxoglutarate <=> Pyruvate + L-Glutamate (R00258)

## Pathways
* Arginine biosynthesis (map00220)
* Alanine, aspartate and glutamate metabolism (map00250)
* Carbon fixation in photosynthetic organisms (map00710)
* Metabolic pathways (map01100)
* Microbial metabolism in diverse environments (map01120)
* Carbon metabolism (map01200)
* 2-Oxocarboxylic acid metabolism (map01210)
* Biosynthesis of amino acids (map01230)

## Modules
* C4-dicarboxylic acid cycle, NAD - malic enzyme type (M00171)

## Diseases
* Autosomal recessive intellectual developmental disorder (H00768)

## Functional classification
* KEGG Orthology (KO) > Brite Hierarchies > Protein families: metabolism > Amino acid related enzymes
* Enzymes > 2. Transferases > 2.6  Transferring nitrogenous groups > 2.6.1  Transaminases > 2.6.1.2  this ortholog
* Amino acid related enzymes > Aminotransferase (transaminase) > Class I

The ortholog described above: alanine transaminase
KEGG ortholog K00814
Symbol: GPT, ALT
EC: 2.6.1.2

## Genes in model organisms
* Homo sapiens (human): GPT, GPT2
* Mus musculus (house mouse): Gpt2, Gpt
* Drosophila melanogaster (fruit fly): CG1640
* Caenorhabditis elegans (nematode): C32F10.8
* Saccharomyces cerevisiae (budding yeast): ALT2, ALT1
* Arabidopsis thaliana (thale cress): AlaAT1, ALAAT2
* Rattus norvegicus (rat): Gpt2, Gpt
* Danio rerio (zebrafish): si:ch211-217a12.1, 101886255, gpt, gpt2
* Schizosaccharomyces pombe (fission yeast): alt1
* Oryza sativa japonica (Japanese rice): 4343916, 4347138, 4348524, 4348525, 9266500

## Cross-references
* COG: COG0436
* GO: 0004021

## References
* Yang RZ et al. cDNA cloning, genomic structure, chromosomal mapping, and functional expression of a novel human alanine aminotransferase. Genomics 79:445-50 (2002) doi:10.1006/geno.2002.6722
